# hydroxyputrescine acyltransferase
KEGG ortholog K28708
Symbol: alcB
EC: 2.3.1.-

Reactions catalysed:
* N-Hydroxyputrescine + Succinyl-CoA <=> N1-Hydroxy-N1-succinylputrescine + CoA (R13588)

Pathways:
* Biosynthesis of various siderophores (map00975)
* Metabolic pathways (map01100)
* Biosynthesis of secondary metabolites (map01110)

Modules:
* Alcaligin biosynthesis, putrescine => alcaligin (M01056)

Cross-references:
* COG: COG1670

References:
* Kang HY et al. Identification and characterization of iron-regulated Bordetella pertussis  alcaligin siderophore biosynthesis genes. J Bacteriol 178:4877-84 (1996) PMID:8759851
